# mvda, mevalonate (diphospho) decarboxylase a (Danio rerio)

Lipid-related gene in the LIPID MAPS Proteome Database (LMP011901). Gene ID 492781. UniProt Q5U403.

Synonyms: mvd; zgc:100824
EC Number: 4.1.1.33
Catalytic Activity: ATP + (R)-5-diphosphomevalonate = ADP + phosphate + isopentenyl diphosphate + CO(2).
Function: Performs the first committed step in the biosynthesis of isoprenes. {ECO:0000250}.
Pathway: Steroid biosynthesis; cholesterol biosynthesis.
Similarity: Belongs to the diphosphomevalonate decarboxylase family. {ECO:0000305}.
Subunit: Homodimer. {ECO:0000250}.
KEGG pathways: Metabolic pathways; Terpenoid backbone biosynthesis
GO function: ATP binding (IEA); diphosphomevalonate decarboxylase activity (IEA)
GO process: cholesterol biosynthetic process (IEA); isopentenyl diphosphate biosynthetic process, mevalonate pathway (IEA)
GO component: cytosol (IEA)
Domains: Diphosphomevalonate decarboxylase; Diphosphomevalonate/phosphomevalonate decarboxylase; GHMP kinase N-terminal domain; GHMP kinase, C-terminal domain; Ribosomal protein S5 domain 2-type fold; Ribosomal protein S5 domain 2-type fold, subgroup